Putative lignin biosynthesis pathway with identification of species-specific reactions
Mathematical models of lignin biosynthesis. Mojdeh Faraji, et al. Biotechnol Biofuels. 2018;11:34. PMC5806469, F1

Putative lignin biosynthesis pathway with identification of species-specific reactions. Generic reactions, mainly from studies in the model dicot Arabidopsis thaliana, are shown in grey. Other enzymatic reactions are color coded based on the plant species where they were documented. Multicolored arrows represent reactions present in more than one species. PAL phenylalanine ammonia-lyase, TAL tyrosine ammonia-lyase, C4H cinnamate 4-hydroxylase, C3H p-coumarate 3-hydroxylase, C3′H p-coumaroyl shikimate 3-hydroxylase, COMT caffeic acid O-methyltransferase, F5H ferulate 5-hydroxylase, 4CL 4-coumarate:CoA ligase, HCT hydroxycinnamoyl-CoA:shikimate hydroxycinnamoyl transferase, CCoAOMT caffeoyl-CoA O-methyltransferase, CCR cinnamoyl-CoA reductase, CAD cinnamyl alcohol dehydrogenase, CSE caffeoyl shikimate esterase. Interestingly, some monocots, such as Brachypodium and maize, do not have CSE ortholog genes. Dashed arrows are currently considered less efficient metabolic reactions in vivo

Automatic matches of the figure's words to Homo sapiens gene names (unchecked): CAD, COMT, SI
